# ASAP3 protein (gene ASAP3, UniProt A3KMY6, BMDBP02538)

Organism: Bos taurus
Type: enzyme
General function: Involved in ARF GTPase activator activity

## Associated metabolites
Zinc